NIPAL4
Organism: Homo sapiens
Identifier: Q0D2K0
Protein name: Magnesium transporter NIPA4

Regulation collected from pathway and interaction resources:
AR (Androgen receptor) regulates transcription of NIPAL4 [HTRIdb; PMID 20610535]
FOXP3 (Forkhead box protein P3) regulates transcription of NIPAL4 [HTRIdb; PMID 20554955]

Intercellular roles and location: cell surface, plasma membrane, receptor, transmembrane, transporter